Organism: Mus musculus
Source: CORUM 5.0

Subunits:
1. Ripk1
2. Ripk3

Complex: Ripk1-Ripk3 complex